Reaction: H(+) + cetraxate + benzyl alcohol = benzyl cetraxate + H2O
Mass and charge balanced.
Compounds:
- H(+) (MNXM1; mnx:PROTON), H, charge 1, SMILES [H+]
- cetraxate (MNXM4517; chebi:58112), C17H23NO4, charge 0, SMILES [NH3+]C[C@H]1CC[C@H](C(=O)OC2=CC=C(CCC(=O)[O-])C=C2)CC1
- benzyl alcohol (MNXM562; chebi:17987), C7H8O, charge 0, SMILES OCC1=CC=CC=C1
- benzyl cetraxate (MNXM4480; chebi:57790), C24H30NO4, charge 1, SMILES [NH3+]C[C@H]1CC[C@H](C(=O)OC2=CC=C(CCC(=O)OCC3=CC=CC=C3)C=C2)CC1
- H2O (WATER; mnx:WATER), H2O, charge 0, SMILES [H]O[H]

The same reaction in each source database:
- KEGG: Cetraxate benzyl ester + H2O <=> Cetraxate + Benzyl alcohol
- MetaCyc: H2O + cetraxate benzyl ester => H+ + benzyl alcohol + cetraxate
- Rhea: benzyl cetraxate + H2O = cetraxate + benzyl alcohol + H(+)
- ModelSEED: H2O + Cetraxate benzyl ester = H+ + Phenylcarbinol + Cetraxate

Names: cetraxate-benzyl-ester benzylhydrolase; Cetraxate-benzyl-ester benzylhydrolase; R03612; cetraxate benzylesterase
EC numbers: 3.1.1.70 (cetraxate benzylesterase)
Source identifiers: KEGG R03612, MetaCyc CETRAXATE-BENZYLESTERASE-RXN, Rhea 23460, ModelSEED rxn02579
MetaNetX MNXR108294
